MNXR169617: tRNA (guanine(6)-N(2))-methyltransferase

Reaction: guanosine(6) in tRNA + S-adenosyl-L-methionine = N(2)-methylguanosine(6) in tRNA + S-adenosyl-L-homocysteine
Not balanced or not checked.
Compounds:
- guanosine(6) in tRNA (MNXM1090586; rheaG:12888)
- S-adenosyl-L-methionine (MNXM1363767; chebi:59789), C15H23N6O5S, charge 1, SMILES C[S+](CC[C@H]([NH3+])C(=O)[O-])C[C@H]1O[C@@H](N2C=NC3=C2N=CN=C3N)[C@H](O)[C@@H]1O
- N(2)-methylguanosine(6) in tRNA (MNXM1090587; rheaG:12889)
- S-adenosyl-L-homocysteine (MNXM1102167; chebi:57856), C14H20N6O5S, charge 0, SMILES NC1=NC=NC2=C1N=CN2[C@@H]1O[C@H](CSCC[C@H]([NH3+])C(=O)[O-])[C@@H](O)[C@H]1O
EC numbers: 2.1.1.256 (tRNA (guanine(6)-N(2))-methyltransferase)

The same reaction in each source database:
- Rhea 51116: guanosine(6) in tRNA + S-adenosyl-L-methionine = N(2)-methylguanosine(6) in tRNA + S-adenosyl-L-homocysteine + H(+)
